Reaction: H2O + Eicosanoyl-CoA <-> Coenzyme A + Arachidic acid (SABIO-RK)

Homo sapiens: palmitoyl-CoA hydrolase (EC 3.1.2.2), ACOT7 (O00154). Source: Purification, molecular cloning, and genomic organization of human brain long-chain acyl-CoA hydrolase (PMID 10578051).
  Eicosanoyl-CoA + H2O => Arachidic acid + Coenzyme A; tissue brain; rate law Michaelis-Menten; pH 7.4, 30 °C; concentration(unknown compound) 1.8e-05 mg/ml, Km(Eicosanoyl-CoA) 9.2e-06 M, Vmax 0.0008333 katal g^-1, concentration(Eicosanoyl-CoA) 0 to 3e-05 M
Homo sapiens: palmitoyl-CoA hydrolase (EC 3.1.2.2), ACOT2 (P49753). Source: Analysis of the mouse and human acyl-CoA thioesterase (ACOT) gene clusters shows that convergent, functional evolution results in a reduced number of human peroxisomal ACOTs (PMID 16940157).
  Eicosanoyl-CoA + H2O => Arachidic acid + Coenzyme A; tissue liver; recombinant; pH 7.4; Km(Eicosanoyl-CoA) 4.8e-06 ± 2e-06 M, Vmax 6.8e-06 ± 1.067e-06 mol s^-1 g^-1
Homo sapiens: palmitoyl-CoA hydrolase (EC 3.1.2.2), ACOT1 (Q86TX2). Source: Analysis of the mouse and human acyl-CoA thioesterase (ACOT) gene clusters shows that convergent, functional evolution results in a reduced number of human peroxisomal ACOTs (PMID 16940157).
  H2O + Eicosanoyl-CoA => Coenzyme A + Arachidic acid; tissue liver; recombinant; pH 7.4; Vmax 8.667e-06 ± 6.833e-07 mol s^-1 g^-1, Km(Eicosanoyl-CoA) 2e-06 ± 2e-07 M
Mus musculus: palmitoyl-CoA hydrolase (EC 3.1.2.2), Acot1 (O55137). Source: The peroxisome proliferator-induced cytosolic type I acyl-CoA thioesterase (CTE-I) is a serine-histidine-aspartic acid alpha /beta hydrolase (PMID 11694534).
  H2O + Eicosanoyl-CoA => Arachidic acid + Coenzyme A; tissue liver; recombinant; concentration(Eicosanoyl-CoA) 0 to 1e-05 M, Vmax 4.083e-06 mol s^-1 g^-1, Km(Eicosanoyl-CoA) 5e-07 M
Mus musculus: palmitoyl-CoA hydrolase (EC 3.1.2.2), Acot5 (Q6Q2Z6). Source: Molecular cloning and characterization of two mouse peroxisome proliferator-activated receptor alpha (PPARalpha)-regulated peroxisomal acyl-CoA thioesterases (PMID 15007068).
  Eicosanoyl-CoA + H2O => Arachidic acid + Coenzyme A; tissue liver; recombinant; pH 7.4; concentration(Eicosanoyl-CoA) 0 to 2.5e-05 M, Vmax 3e-06 mol s^-1 g^-1, Km(Eicosanoyl-CoA) 3.27e-05 M
Mus musculus: palmitoyl-CoA hydrolase (EC 3.1.2.2), Acot3 (Q9QYR7). Source: Molecular cloning and characterization of two mouse peroxisome proliferator-activated receptor alpha (PPARalpha)-regulated peroxisomal acyl-CoA thioesterases (PMID 15007068).
  H2O + Eicosanoyl-CoA => Arachidic acid + Coenzyme A; tissue liver; recombinant; pH 7.4; concentration(Eicosanoyl-CoA) 0 to 2.5e-05 M, Km(Eicosanoyl-CoA) 2.2e-06 M, Vmax 1.183e-05 mol s^-1 g^-1